SoxR regulon
Xanthobacter autotrophicus Py2, RegPrecise 3

Biological process: Superoxide stress response
Effector: Paraquat
Regulator family: MerR
Regulator locus tag: Xaut_1053
Regulog: SoxR - Rhizobiales
Regulator type: Transcription factor
Regulation mode: activator (repressor)
Size: 2 genes in 2 operons
Method: comparative genomics reconstruction; positions are relative to the first gene's start codon

Regulated operons:
Operon Xaut_1054
  Site: ACCTAAACCATACTCGAGGT at -145 (score 5.6)
  Xaut_1054: short-chain dehydrogenase/reductase SDR
Operon soxR
  Site: ACCTCGAGTATGGTTTAGGT at 26 (score 5.6)
  soxR (Xaut_1053): Redox-sensitive transcriptional activator, MerR family
